# PPP1R14C
Type: protein
Organism: Homo sapiens
Identifier: Q8TAE6
Protein name: Protein phosphatase 1 regulatory subunit 14C

Curated causal relations that act on it:
1. ILK (Scaffold protein ILK) up-regulates the activity of PPP1R14C by phosphorylation at Thr73 (RHQQGKVtVKYDRKE).
  Evidence (PMID 12804574; Homo sapiens): Pka predominantly phosphorylated a site distinct from the inhibitory t73 in kepi. Integrin-linked kinase phosphorylated KEPI (T73) and this dramatically increased inhibition of PP1c